MNXR150448: pheophorbide a oxygenase

Reaction: pheophorbide a + 2 a reduced ferredoxin [iron-sulfur] cluster + 2 H(+) + O2 = 2 an oxidized ferredoxin [iron-sulfur] cluster + red chlorophyll catabolite
Mass and charge balanced.
EC numbers: 1.14.15.17 (pheophorbide a oxygenase)

The same reaction in each source database:
- MetaCyc RXN-7740: pheophorbide a + dioxygen + 2 a reduced ferredoxin [iron-sulfur] cluster + 2 H+ => red chlorophyll catabolite + 2 an oxidized ferredoxin [iron-sulfur] cluster
